ITGA5-Nisch-PAK1 complex
Organism: Mammalia
Source: CORUM 5.0

Subunits:
1. ITGA5
2. Nisch
3. PAK1